Pathway figure: Double-strand break (DSB) repair pathway choice
Paper: Recent Advances in Understanding Werner Syndrome. Raghavendra A. Shamanna, et al. F1000Res. 2017;6:1779. PMC5621106, F1
Candidate Homo sapiens genes, from OCR of the figure and alias matching: DNA2, BLM, WRN, EXO1

Caption: DSBs generated by extrinsic and intrinsic factors are recognized by the sensor proteins Ku70/Ku80, WRN, MRN, and PARP1 to mediate repair. DSBs are repaired via classical/canonical non-homologous end joining (c-NHEJ), alternative (alt)-NHEJ, and homologous recombination (HR) pathways. WRN promotes Ku-dependent c-NHEJ with its catalytic activities and strongly inhibits alt-NHEJ with its non-catalytic activities. WRN suppresses the recruitment and downstream functions of MRE11 and CtIP to inhibit alt-NHEJ. During S/G 2 phases of the cell cycle, WRN promotes HR. Accurate repair of DSBs is required for genome stability without loss of genetic information.
